N(7)-methylguanine-tRNA biosynthesis in Aliivibrio fischeri (strain MJ11) (Vibrio fischeri)

Class: tRNA modification

Member: tRNA (guanine-N(7)-)-methyltransferase, gene trmB (VFMJ11_0422), UniProt B5F9R5, EC 2.1.1.33
  guanosine(46) in tRNA + S-adenosyl-L-methionine = N(7)-methylguanosine(46) in tRNA + S-adenosyl-L-homocysteine [RHEA:42708]
  Function: Catalyzes the formation of N(7)-methylguanine at position 46 (m7G46) in tRNA.
  Evidence for the pathway: by sequence model
